Reaction: H2O + Panipenem <-> Substituted beta-amino acid (SABIO-RK)
MetaNetX Reaction: MNXR172823

Serratia marcescens: beta-lactamase (EC 3.5.2.6), P52699. Source: Molecular characterization of an enterobacterial metallo beta-lactamase found in a clinical isolate of Serratia marcescens that shows imipenem resistance (PMID 8141584).
  - Panipenem + H2O => Substituted beta-amino acid; cofactor Zn2+; rate law Michaelis-Menten; recombinant; pH 7, 30 °C; concentration(Zn2+) 0.0001 M, Km(Panipenem) 2.07e-06 M